Regulon: Cpin_4810 regulon
Species: Dyadobacter fermentans DSM 18053
Database: RegPrecise 3
Biological process: Metabolite transport
Regulator family: GntR/MocR
Regulator locus tag: Dfer_1184, Dfer_0750
Regulog: Cpin_4810 - Sphingobacteria
Regulator type: Transcription factor
Size: 5 genes in 2 operons
Method: comparative genomics reconstruction; positions are relative to the first gene's start codon

Regulated operons:
- COG1893-COG1028. Site: AACTGCTAT-(21)-ATCTGCTAT at -85 (score 7.5). Genes: COG1893 (Dfer_0751): Ketopantoate reductase ApbA/PanE domain protein; COG1028 (Dfer_0752): short-chain dehydrogenase/reductase SDR.
- PF00892-PF07609-PF00282. Sites: AGCTGTTCT-(21)-ATCTGTTAT at -116 (score 7.4); ATCTGTTAT-(21)-ATCTGTTTT at -86 (score 8.4). Genes: PF00892 (Dfer_1183): Permeases of the drug/metabolite transporter (DMT) superfamily; PF07609 (Dfer_1182): hypothetical protein; PF00282 (Dfer_1181): Pyridoxal-dependent decarboxylase.
